SLC35A5
Organism: Homo sapiens
Identifier: Q9BS91
Protein name: UDP-sugar transporter protein SLC35A5

Regulation collected from pathway and interaction resources:
- AR (Androgen receptor) regulates transcription of SLC35A5 [HTRIdb; PMID 20610535]

Intercellular roles and location: cell surface, extracellular, intracellular, receptor, transmembrane, transporter